RHEA:73975: a 1-acyl-2-(5Z,8Z,11Z,14Z)-eicosatetraenoyl-sn-glycero-3-phosphate + H2O = 2-(5Z,8Z,11Z,14Z-eicosatetraenoyl)-sn-glycero-3-phosphate + a fatty acid + H(+)

Left side:
- a 1-acyl-2-(5Z,8Z,11Z,14Z)-eicosatetraenoyl-sn-glycero-3-phosphate [1-acyl-2-arachidonoyl-sn-glycero-3-phosphate(2−)]: CHEBI:74922; formula C24H36O8PR, charge -2; SMILES *C(=O)OC[C@H](COP(=O)([O-])[O-])OC(=O)CCC/C=C\C/C=C\C/C=C\C/C=C\CCCCC
- H2O [water]: CHEBI:15377; formula H2O, charge 0; SMILES O
Right side:
- 2-(5Z,8Z,11Z,14Z-eicosatetraenoyl)-sn-glycero-3-phosphate [2-arachidonoyl-sn-glycero-3-phosphate(2−)]: CHEBI:78209; formula C23H37O7P, charge -2; SMILES CCCCC/C=C\C/C=C\C/C=C\C/C=C\CCCC(=O)O[C@H](CO)COP(=O)([O-])[O-]
- a fatty acid [fatty acid anion]: CHEBI:28868; formula CO2R, charge -1; SMILES *C(=O)[O-]
- H(+) [hydron]: CHEBI:15378; formula H, charge 1; SMILES [H+]
Reaction SMILES (left to right): *C(=O)OC[C@H](COP(=O)([O-])[O-])OC(=O)CCC/C=C\C/C=C\C/C=C\C/C=C\CCCCC.[H]O[H]>>CCCCC/C=C\C/C=C\C/C=C\C/C=C\CCCC(=O)O[C@H](CO)COP(=O)([O-])[O-].*C(=O)[O-].[H+]
Status: approved, chemically balanced.
Gene Ontology function: GO:0008970 glycerophospholipid phospholipase A1 activity
Cross-references: MetaCyc RXN-20530
Specific form of: a 1,2-diacyl-sn-glycero-3-phosphate + H2O = a 2-acyl-sn-glycerol 3-phosphate + a fatty acid + H(+) (RHEA:44648)
General form of 2 reaction(s):
- 1,2-di-(5Z,8Z,11Z,14Z)-eicosatetraenoyl-sn-glycero-3-phosphate + H2O = 2-(5Z,8Z,11Z,14Z-eicosatetraenoyl)-sn-glycero-3-phosphate + (5Z,8Z,11Z,14Z)-eicosatetraenoate + H(+) (RHEA:74159)
- 1-octadecanoyl-2-(5Z,8Z,11Z,14Z-eicosatetraenoyl)-sn-glycero-3-phosphate + H2O = 2-(5Z,8Z,11Z,14Z-eicosatetraenoyl)-sn-glycero-3-phosphate + octadecanoate + H(+) (RHEA:74163)

Enzymes curated in Swiss-Prot (3 proteins, 3 organisms):
- Homo sapiens (Human): DDHD1, Phospholipase DDHD1 (Q8NEL9; physiological direction left-to-right; experimental; PMID:20359546)
- Bos taurus (Bovine): DDHD1, Phospholipase DDHD1 (O46606; physiological direction left-to-right; curator inference; PMID:7937808)
- Mus musculus (Mouse): Ddhd1, Phospholipase DDHD1 (Q80YA3; physiological direction left-to-right; curator inference; PMID:30221923, PMID:37189713)

Literature: PMID:20359546
